Organism: Sus scrofa (Pig)

Member: Glutathione hydrolase 1 proenzyme, gene GGT1, UniProt P20735, EC 3.4.19.13, 2.3.2.2, 3.4.19.14
  an N-terminal (5-L-glutamyl)-[peptide] + an alpha-amino acid <=> 5-L-glutamyl amino acid + an N-terminal L-alpha-aminoacyl-[peptide] [RHEA:23904]
  glutathione + H2O => L-cysteinylglycine + L-glutamate [RHEA:28807]
  an S-substituted glutathione + H2O => an S-substituted L-cysteinylglycine + L-glutamate [RHEA:59468]
  leukotriene C4 + H2O => leukotriene D4 + L-glutamate [RHEA:31563]
  (13R)-S-glutathionyl-(14S)-hydroxy-(4Z,7Z,9E,11E,16Z,19Z)-docosahexaenoate + H2O => (13R)-S-cysteinylglycyl-(14S)-hydroxy-(4Z,7Z,9E,11E,16Z,19Z)-docosahexaenoate + L-glutamate [RHEA:53512]
  Regulation: Activated by autocatalytic cleavage.
  Location: Cell membrane; Single-pass type II membrane protein
  Function: Cleaves the gamma-glutamyl bond of extracellular glutathione (gamma-Glu-Cys-Gly), glutathione conjugates (such as maresin conjugate (13R)-S-glutathionyl-(14S)-hydroxy-(4Z,7Z,9E,11E,16Z,19Z)-docosahexaenoate, MCTR1) and other gamma-glutamyl compounds (such as leukotriene C4, LTC4). The metabolism of glutathione by GGT1 releases free glutamate and the dipeptide cysteinyl-glycine, which is hydrolyzed to cysteine and glycine by dipeptidases. In the presence of high concentrations of dipeptides and some amino acids, can also catalyze a transpeptidation reaction, transferring the gamma-glutamyl moiety to an acceptor amino acid to form a new gamma-glutamyl compound. Contributes to cysteine homeostasis, glutathione homeostasis and in the conversion of the leukotriene LTC4 to LTD4.

Pathway: glutathione metabolism (sulfur metabolism) in Sus scrofa (Pig).
